Pathway figure: G-protein–coupled receptor (GPCR) signaling in platelets
Paper: G-Protein–Coupled Receptors Signaling Pathways in New Antiplatelet Drug Development. Paul A. Gurbel, et al. Arterioscler Thromb Vasc Biol. ;35(3):500-512. PMC4836833, F1
Candidate Homo sapiens genes, from OCR of the figure and alias matching: PIK3CG, PIK3CD, PLCB4, PLCB2, PIK3CA, PIK3R5, PLCB1, PIK3CB, PIK3R4, PIK3R3, PLCB3, PIK3R6

Caption: G-protein–coupled receptor (GPCR) signaling in platelets. Binding of an agonist on the extracellular loop of the GPCR is associated with the exchange of GTP for GDP on the α subunit resulting in the dissociation of the α subunit from βγ subunit. Depending on the receptor type, the α subunit activates phospholipase C-β (PLC-β), Rho-GEF (guanine nucleotide exchange factor), or adenylyl cyclase, whereas the βγ subunit activates phosphotidylionisitol 3-kinase (PI3K) and PLC-β. Protease activated receptor (PAR) is activated by thrombin by creating a tethered ligand or through a noncanonical mechanism where cleavage by a proteinase occurs at a site different from the canonical cleavage site. The tethered ligand can also stimulate signaling through a G-protein–independent pathway involving β-arrestin–mediated signaling scaffold. β-arrestin is also involved in the internalization and desensitization of the PAR receptors.
